Organism: Xanthomonas campestris pv. campestris (strain B100)

Sub-pathway: phosphatidylethanolamine from CDP-diacylglycerol
Step 2 of 2: Phosphatidylserine decarboxylase proenzyme, gene psd (xcc-b100_1607), UniProt B0RR72, EC 4.1.1.65
  a 1,2-diacyl-sn-glycero-3-phospho-L-serine + H(+) = a 1,2-diacyl-sn-glycero-3-phosphoethanolamine + CO2 [RHEA:20828]
  Cofactors: pyruvate
  Location: Cell membrane; Peripheral membrane protein
  Function: Catalyzes the formation of phosphatidylethanolamine (PtdEtn) from phosphatidylserine (PtdSer).
  Evidence for the pathway: by sequence model

Pathway: phosphatidylethanolamine biosynthesis (phospholipid metabolism) in Xanthomonas campestris pv. campestris (strain B100).
